Long Noncoding RNAs in the Regulation of Cellular Immune Response and Inflammatory Diseases
Role of Long Noncoding RNAs in the Regulation of Cellular Immune Response and Inflammatory Diseases. Fen Feng, et al. Cells. 2022 Nov;11(22):3642. PMC9688074, F5

Mechanism of lncRNAs in hepatic inflammatory diseases. DEX suppresses the inflammatory response of hepatocytes by mediating of lncRNA TUG1/miR-194/SIRT1 axis. Rg3 increases the expression of lncRNA TUG1 and reduces the expression of miR-200a-3p to stimulate the SIRT1/AMPK pathway, thus improving liver injury. SIRT1 is involved in the development of liver fibrosis through the regulation of lncRNA MALAT1.

Automatic matches of the figure's words to Homo sapiens gene names (unchecked): IL6, IL1B, TNF, PRKAA1, PRKAA2, PRKAB1, PRKAB2, PRKAG1, PRKAG2, PRKAG3, ACTA1
